3,5-dihydroxyphenylglycine
Homo sapiens, Comparative Toxicogenomics Database, MeSH C079215

Interactions in context:
- [3-cyano-N-(1,3-diphenyl-1H-pyrazol-5-yl)benzamide binds to GRM5 protein] promotes the reaction [3,5-dihydroxyphenylglycine binds to and results in increased activity of GRM5 protein] (PMID 15608073)
- 3,5-dihydroxyphenylglycine promotes the reaction [Permethrin results in increased phosphorylation of MAPK1 protein] (PMID 30205134)
- 3,5-dihydroxyphenylglycine promotes the reaction [Permethrin results in increased phosphorylation of MAPK3 protein] (PMID 30205134)
